17beta-hydroxy-5alpha-androstan-3,11-dione + NADPH + H(+) = 3beta,17beta-dihydroxy-5alpha-androstan-11-one + NADP(+)
Rhea reaction RHEA:85563

Left side:
- 17beta-hydroxy-5alpha-androstan-3,11-dione [11-oxo-5α-dihydrotestosterone]: CHEBI:234448; formula C19H28O3, charge 0; SMILES C[C@]12CCC(=O)C[C@@H]1CC[C@H]1[C@@H]3CC[C@H](O)[C@@]3(C)CC(=O)[C@@H]12
- NADPH [NADPH(4−)]: CHEBI:57783; formula C21H26N7O17P3, charge -4; SMILES NC(=O)C1=CN([C@@H]2O[C@H](COP(=O)([O-])OP(=O)([O-])OC[C@H]3O[C@@H](n4cnc5c(N)ncnc54)[C@H](OP(=O)([O-])[O-])[C@@H]3O)[C@@H](O)[C@H]2O)C=CC1
- H(+) [hydron]: CHEBI:15378; formula H, charge 1; SMILES [H+]
Right side:
- 3beta,17beta-dihydroxy-5alpha-androstan-11-one [11-keto-5α-androstane-3β,17β-diol]: CHEBI:234453; formula C19H30O3, charge 0; SMILES C[C@]12CC[C@H](O)C[C@@H]1CC[C@H]1[C@@H]3CC[C@H](O)[C@@]3(C)CC(=O)[C@@H]12
- NADP(+) [NADP(3−)]: CHEBI:58349; formula C21H25N7O17P3, charge -3; SMILES NC(=O)c1ccc[n+]([C@@H]2O[C@H](COP(=O)([O-])OP(=O)([O-])OC[C@H]3O[C@@H](n4cnc5c(N)ncnc54)[C@H](OP(=O)([O-])[O-])[C@@H]3O)[C@@H](O)[C@H]2O)c1
Reaction SMILES (left to right): [H][C@@]12CC[C@@]3([H])[C@]4([H])CC[C@H](O)[C@@]4(C)CC(=O)[C@]3([H])[C@@]1(C)CCC(=O)C2.NC(=O)C1=CN([C@@H]2O[C@H](COP(=O)([O-])OP(=O)([O-])OC[C@H]3O[C@@H](N4C=NC5=C4N=CN=C5N)[C@H](OP(=O)([O-])[O-])[C@@H]3O)[C@@H](O)[C@H]2O)C=CC1.[H+]>>[H][C@@]12CC[C@@]3([H])[C@]4([H])CC[C@H](O)[C@@]4(C)CC(=O)[C@]3([H])[C@@]1(C)CC[C@H](O)C2.NC(=O)C1=CC=C[N+]([C@@H]2O[C@H](COP(=O)([O-])OP(=O)([O-])OC[C@H]3O[C@@H](N4C=NC5=C4N=CN=C5N)[C@H](OP(=O)([O-])[O-])[C@@H]3O)[C@@H](O)[C@H]2O)=C1
Status: approved, chemically balanced.
Gene Ontology function: GO:0000253 3-beta-hydroxysteroid 3-dehydrogenase (NADP+) activity
Specific form of: a 3beta-hydroxysteroid + NADP(+) = a 3-oxosteroid + NADPH + H(+) (RHEA:34787)

Enzymes curated in Swiss-Prot (5 proteins, 4 organisms):
- Homo sapiens (Human): AKR1C4, Aldo-keto reductase family 1 member C4 (P17516; physiological direction left-to-right; experimental; PMID:31926269); AKR1C2, Aldo-keto reductase family 1 member C2 (P52895; physiological direction left-to-right; experimental; PMID:31926269)
- Bos taurus (Bovine): AKR1C4, Aldo-keto reductase family 1 member C4 (P52898; physiological direction left-to-right; by similarity)
- Macaca fascicularis (Crab-eating macaque) (Cynomolgus monkey): AKR1C4, Aldo-keto reductase family 1 member C4 (Q95JH5; physiological direction left-to-right; by similarity)
- Macaca fuscata fuscata (Japanese macaque): AKR1C4, Aldo-keto reductase family 1 member C4 (Q95JH4; physiological direction left-to-right; by similarity)

Literature: PMID:31926269
